Other proteins required for efficient pellicle biofilm formation

Organism: Bacillus subtilis 168
Source: SubtiWiki functional category

Parent categories: Lifestyles > Exponential and early post-exponential lifestyles > Biofilm formation

Genes and their functions:
- cheA (BSU_16430): chemotactic signal modulator
   product: two-component sensor kinase
   reaction: autophosphorylation, phosphorylation of cheY and cheB [PMID 11553614]; ATP + protein L-histidine => ADP + protein N-phospho-L-histidine (according to UniProt)
   effectors: phosphorylation of cheA is stimulated by interaction with the complex of deaminated mcpC-cheD [PMID 22931217]; the kinase activity of cheA is activated by chemoreceptors bound to cheD [PMID 23226535]
   modification: autophosphorylation on a His residue
   localization: membrane (according to UniProt); localizes to the cell poles [PMID 21098025]
- cheD (BSU_16460): motility and chemotaxis
   product: protein deaminase, cheC activity modulator
   EC: 3.5.1.44
   reaction: binds chemoreceptors and increases their ability to activate the kinase activity of cheA [PMID 23226535]; H2O + L-glutaminyl-[protein] => L-glutamyl-[protein] + NH4+ (according to UniProt); deaminates Gln-586, Gln-593, and Gln594 in mcpA [PMID 22931217]; deaminates Gln-609 in mcpC [PMID 22931217]
- cheV (BSU_14010): control of CheA activity
   product: CheA modulator
   modification: the C-terminal two-component receiver domain is phosphorylated on a Asp residue by cheA [PMID 11553614]
   localization: forms lateral clusters (phosphorylated form), but in the presence of high asparagine concentration (non-phosphorylated form) there is a reversible re-localization to the poles of the cell [PMID 21098025]
- cheY (BSU_16330): modulation of flagellar switch bias
   product: two-component response regulator
   modification: phosphorylated by cheA on an Asp residue; dephosphorylated by cheC [PMID 23226535]
   localization: cytoplasm (according to UniProt)
- flgE (BSU_16290): movement and chemotaxis
   product: flagellar hook protein
   reaction: part of the flagellar rod-hook (in fliE-flgB-flgC-flhO-flhP-flgE out, connection to hag) [PMID 39211283]
   localization: bacterial flagellum basal body (according to UniProt); extracellular (no signal peptide) [PMID 18957862]; membrane associated [PMID 18763711]
- fliF (BSU_16210): movement and chemotaxis
   product: flagellar basal-body M-ring protein
   reaction: required for correct localization of fliM [PMID 23190039]
   localization: cell membrane [PMID 18763711]
- hag (BSU_35360): motility and chemotaxis
   product: flagellin protein
   localization: extracellular (no signal peptide), major component of the secretome [PMID 18957862]; membrane [PMID 18763711]
- hemAT (BSU_10380): movement towards oxygen
   product: haem-based aerotactic transducer
   reaction: required for full expression of the phoD-tatAD-tatCD operon [PMID 23180473]; responsible for attractant response towards phenol and other aromatics at low (micromolar) concentrations [PMID 35007157]
   cofactors: heme
   localization: forms clusters at the cell poles [PMID 21515776]; homogeneous cytoplasmic distribution in chain-forming cells during the logarithmic phase [PMID 23180473]; polar foci in individual cells at later growth stages [PMID 23180473]
- motA (BSU_13690): Motility and chemotaxis
   product: flagellar stator subunit
   effectors: the interaction with motI inhibits motA activity [PMID 22821967]
   localization: anchored to the cell wall, extending through the cell membrane [PMID 29196522]
- sigD (BSU_16470): regulation of flagella, motility, chemotaxis and autolysis
   product: RNA polymerase sigma factor SigD
   effectors: interaction with flgM inhibits SigD activity [PMID 10207036]
